Possible Homo sapiens genes, matched automatically to the figure's text: PHKA2, DAPK3, MAP3K12, DLK1, ATP7B, SARM1, FOS, FOSB, FOSL1, FOSL2

Caption: ModelWe propose a model of two distinct signaling responses to metabolic disruption following PyK loss. The first pathway acts through Wnd/DLK and SARM1 to drive axonal and synaptic degeneration of PyK-deficient motor neurons. Prior to this degeneration, a protective response is dominant, as revealed by delayed degeneration of PyK-deficient axons cut from the neuron cell body earlier in larval development. This protective response reduces localization of SARM1 to the axon, which inhibits degeneration. Inhibition of Wnd/DLK significantly, but only partially, blocks this protective effect, suggesting that additional mechanisms may be acting to inhibit degeneration in response to PyK loss, potentially converging on regulation of SARM1 localization. Additionally, the partial dependence of this protection of Fos implicates a protective genetic program. Overall, we propose that these two responses to metabolic disruption act as a switch, suppressing degeneration in response to mild or short-term stress and promoting degeneration in response to high or chronic stress
Paper: Pyruvate kinase deficiency links metabolic perturbations to neurodegeneration and axonal protection. Thomas J. Waller, et al. Mol Metab. 2025 Aug;98(NA). PMC12221759, F7
Pathway figure: ModelWe propose a model of two distinct signaling responses to metabolic disruption following PyK loss
